MNXR178942: TRANS-RXNAVI-26524.ce.brachyexp.N-ACETYL-D-MANNOSAMINE_N-ACETYL-D-MANNOSAMINE

Reaction: PMF (MNXM01) [side 1] + N-acetyl-beta-D-mannosamine (MNXM731438) [side 1] = PMF (MNXM01) [side 2] + N-acetyl-beta-D-mannosamine (MNXM731438) [side 2]
Mass and charge balanced. Transport between compartments.
Compounds:
- PMF (MNXM01; mnx:PMF), H, charge 1, SMILES [H+]
- N-acetyl-beta-D-mannosamine (MNXM731438; chebi:63154), C8H15NO6, charge 0, SMILES CC(=O)N[C@H]1[C@@H](O)[C@H](O)[C@@H](CO)O[C@H]1O

The same reaction in each source database:
- ModelSEED rxn29659 (TRANS-RXNAVI-26524.ce.brachyexp.N-ACETYL-D-MANNOSAMINE_N-ACETYL-D-MANNOSAMINE): H+ [outside] + N-acetyl-beta-D-mannosamine [outside] = H+ [inside] + N-acetyl-beta-D-mannosamine [inside]
